Reaction: 1-20:5(5Z,8Z,11Z,14Z,17Z)-2-lysophosphatidylcholine + Triacylglycerol (18:1(9Z)/16:0/16:1(9Z)) = Phosphatidylcholine(20:5(5Z,8Z,11Z,14Z,17Z)/16:1(9Z)) + 1,2-Diacyl-sn-glycerol (1-(9Z)-octadecenoyl,2-hexadecanoyl, 18:1(9Z)/16:0)
Not balanced or not checked.
Compounds:
- 1-20:5(5Z,8Z,11Z,14Z,17Z)-2-lysophosphatidylcholine (MNXM1091654; biggM:1agpc205)
- Triacylglycerol (18:1(9Z)/16:0/16:1(9Z)) (MNXM1094215; biggM:tag1819Z1601619Z)
- Phosphatidylcholine(20:5(5Z,8Z,11Z,14Z,17Z)/16:1(9Z)) (MNXM1093795; biggM:pc205n31619Z)
- 1,2-Diacyl-sn-glycerol (1-(9Z)-octadecenoyl,2-hexadecanoyl, 18:1(9Z)/16:0) (MNXM146745; biggM:12dgr1819Z160)

The same reaction in each source database:
- BiGG: 1-20:5(5Z,8Z,11Z,14Z,17Z)-2-lysophosphatidylcholine + Triacylglycerol (18:1(9Z)/16:0/16:1(9Z)) = 1,2-Diacyl-sn-glycerol (1-(9Z)-octadecenoyl,2-hexadecanoyl, 18:1(9Z)/16:0) + Phosphatidylcholine(20:5(5Z,8Z,11Z,14Z,17Z)/16:1(9Z))

Names: Phospholipid: diacylglycerol acyltransferase (18:1(9Z)/16:0/16:1(9Z))

Source identifiers: BiGG PLDAGAT_OLE_PALM_HDE_PC_6_c
MetaNetX MNXR161841
